Skeletal system morphogenesis enabled by gdf5 Drer
GO-CAM causal activity model. Organism: Danio rerio.

Activities:
1. activity of gdf5 [mutant phenotype: PMID 34242444]
   is causally upstream of or within skeletal system morphogenesis [mutant phenotype: PMID 34242444]
2. activity of gdf5 [mutant phenotype: PMID 34242444]
   is causally upstream of or within pectoral fin morphogenesis [mutant phenotype: PMID 34242444]
3. activity of gdf5 [mutant phenotype: PMID 34242444]
   is causally upstream of or within medial fin morphogenesis [mutant phenotype: PMID 34242444]

Gene products: gdf5